# ASB14
Organism: Homo sapiens
Identifier: A6NK59
Protein name: Ankyrin repeat and SOCS box protein 14

Regulation collected from pathway and interaction resources:
1. E2F4 (Transcription factor E2F4) regulates transcription of ASB14 [HTRIdb; PMID 17531812]

Intercellular roles and location: intracellular